Reaction: UDP + (Gal)2-Xyl-L-Ser (protein) = UDP-alpha-D-galactose + G00155
Not balanced or not checked.
Compounds:
- UDP (MNXM1102128; chebi:58223), C9H11N2O12P2, charge -3, SMILES O=C1C=CN([C@@H]2O[C@H](COP(=O)([O-])OP(=O)([O-])[O-])[C@@H](O)[C@H]2O)C(=O)N1
- (Gal)2-Xyl-L-Ser (protein) (MNXM1104073; biggM:l2xser), C21H34N2O17*2, charge 0, SMILES [*]NC(=O)[C@H](CO[C@@H]1OC[C@@H](O[C@@H]2O[C@H](CO)[C@H](O)[C@H](O[C@@H]3O[C@H](CO)[C@H](O)[C@H](O)[C@H]3O)[C@H]2O)[C@H](O)[C@H]1O)NC([*])=O
- UDP-alpha-D-galactose (MNXM1104754; chebi:66914), C15H22N2O17P2, charge -2, SMILES O=C1C=CN([C@@H]2O[C@H](COP(=O)([O-])OP(=O)([O-])O[C@H]3O[C@H](CO)[C@H](O)[C@H](O)[C@H]3O)[C@@H](O)[C@H]2O)C(=O)N1
- G00155 (MNXM11618; keggG:G00155)

The same reaction in each source database:
- BiGG: H+ + (Gal)2-Xyl-L-Ser (protein) + UDP C9H11N2O12P2 = UDPgalactose + Gal-Xyl-L-Ser (protein)

Names: UDP-D-galactose:galactosylxylose galactosyltransferase, Golgi apparatus; galactosylxylosylprotein 3-beta-galactosyltransferase
EC numbers: 2.4.1.134 (galactosylxylosylprotein 3-beta-galactosyltransferase)
Source identifiers: BiGG GALT2g
MetaNetX MNXR144935
